Pathway figure: TGF-b/BMP signaling pathway in osteoblast differentiation
Paper: Osteogenic Differentiation of Periosteal Cells During Fracture Healing. TAO WANG, et al. J Cell Physiol. ;232(5):913-921. PMC5247290, F3
Possible Homo sapiens genes, matched automatically to the figure's text: SMAD5, SMAD1, SMAD2, SMAD3, SMAD4, RUNX2

Caption: TGF-b/BMP signaling pathway in osteoblast differentiation. Canonical Smad-dependent TGF-b/BMPs signaling involves the binding of TGF-b/BMPs to receptor type I (RI) and receptor type II (R-II), and phosphorylation of cytoplasmic signaling molecules Smad2 and Smad3 for the TGF-b signaling pathway (solid line), or Smad1/5/9 for the bone morphogenetic protein (BMP) pathway (dash line). Theactivated Smads form a complex with Smad4 and translocate into the nucleus where they recognize the Smad-binding element (SBE) in the Runx2 gene promoter to trigger its expression. Moreover, the non-Smad-dependent TGF-b/BMPs signaling pathway (p38 MAPK) also regulates osteogenesis by activating TAK1 which phosphorylates MKK3/6. Activated p38 phosphorylates Runx2 and boosts its transcriptional potential. P, phosphorylation; SBE, Smad-binding element; MAPK, mitogen-activated protein kinase; TAK1, TGF-b activation kinase1; MKK3/6, mitogen-activated protein kinase kinase 3/6; Runx2, Runt Related Transcription Factor 2.
